Differential Expression of Immune Response Genes in Asymptomatic Chronic Chagas Disease Patients Versus Healthy Subjects
Differential Expression of Immune Response Genes in Asymptomatic Chronic Chagas Disease Patients Versus Healthy Subjects. Inmaculada Gómez, et al. Front Cell Infect Microbiol. 2021;11:722984. PMC8450343, F6

STRING protein–protein interaction (PPI) subnetworks. Representation of the proteins encoded by differentially expressed genes in IND and HD, which are described to be involved in specific pathways. PPI networks were constructed setting the confidence score threshold at the highest level (0.9) and active interaction sources, including data from published experiments, databases, co-occurrence, gene fusion, neighborhood, and co-expression, species limited to “Homo sapiens.” The colored nodes correspond to proteins involved in each biological pathway: (A) interleukin-2 family signaling (HSA-451927) (brown) and interleukin-12 family signaling (HSA-447115) (green) from the Reactome Pathways Database and (B) Th1 and Th2 cell differentiation (HSA-04658) (blue), Jak-STAT signaling pathway (HSA-04630) (red), Th17 cell differentiation (HSA-04659) (yellow), and natural killer cell-mediated cytotoxicity (HSA-04650) (purple) from the KEGG Pathways Database. The arrows indicate whether the genes encoding these proteins were found to be upregulated (red) or downregulated (blue) in the IND versus HD group.

Text mining of the figure suggests these Homo sapiens genes: IL5, IL2, IFNG, CSF2, IFNGR1, IL12A, IL12RB2, CSF1, IFNGR2, IL12B, STAT1, IL6, IL27, CD27, TNF, TBX21, IL7, ITGB2, BCL2, CD274, HAVCR2, IL18, FAS, CD40
